Relations of Homo sapiens ADRA1B in Comparative Toxicogenomics Database, through Pathway Commons
Pathway Commons computed the links between genes from records about chemicals. Many just mean that two genes share a chemical or a treatment in the cited papers.

ADRA1B changes the state of ALG2 [PMID 18997320, 20030735]; ALOX5 [PMID 7577949, 20030735]; ALPP [PMID 16815919, 20030735]; ANXA5 [PMID 11578147, 16076491, 20030735]; AOC1 [PMID 12072962, 20030735]; BID [PMID 19284563, 20030735]; CALM1 [PMID 15381065, 15628869, 20030735]; CAPN1 [PMID 20030735, 31398423]; CASR [PMID 20030735]; CDK5R1 [PMID 18242949, 20030735]; CP [PMID 17242517, 20030735]; F8 [PMID 11513607, 20030735]; GABBR1 [PMID 15627515, 20030735]; GABBR2 [PMID 15627515, 20030735]; GAST [PMID 9277405, 20030735]; IL1B [PMID 20030735, 21320518]; IL2 [PMID 20030735, 21320518]; ITGB1BP2 [PMID 20030735, 23184943]; ITIH1 [PMID 16768462, 20030735]; ITIH2 [PMID 16768462, 20030735]; ITPR1 [PMID 9570190, 33408296]; MAPK1 [PMID 15306222]; MAPK3 [PMID 15306222]; MARCO [PMID 18836211, 20030735]; MGP [PMID 18369157, 20030735].
ADRA1B changes the state of MMP2 [PMID 20030735, 22314268]; MMP9 [PMID 20030735, 22314268]; OCLN [PMID 11054866, 20030735]; PCDH19 [PMID 18469813, 20030735]; PRL [PMID 6197504, 20030735]; PRLR [PMID 6197504, 20030735]; PTK2 [PMID 10640419, 11054866, 20030735, 29803841]; RYR1 [PMID 15381065, 15628869, 20030735]; S100A13 [PMID 16766622, 20030735]; S100A2 [PMID 17239974, 20030735]; S100A8 [PMID 17050004, 20030735]; S100A9 [PMID 17050004, 20030735]; SOD1 [PMID 20030735]; SUGT1 [PMID 20030735, 23184943]; TJP1 [PMID 11054866, 20030735]; TNFAIP6 [PMID 16768462, 20030735]; TNNC1 [PMID 18212018, 20030735]; UMOD [PMID 20030735, 35263610]; WNT5A [PMID 20030735, 24658506].
ADRA1B controls production of 1D-myo-inositol 1,4,5-trisphosphate [PMID 9570190]; Ca ++ [PMID 20030735].
ADRA1B has its expression controlled by INS [PMID 28628672]; TGFB1 [PMID 30165855].
ADRA1B has its state changed by CALY [PMID 20030735, 30753204]; CHRNA7 [PMID 17498763, 20030735]; CXCL8 [PMID 25435355, 28238931]; HSPA1A [PMID 25435355, 31730894]; NPPB [PMID 9614205, 16333235, 20030735, 20339970]; SLC22A3 [PMID 20030735, 20858707]; SLC29A4 [PMID 20030735, 20858707]; VDR [PMID 9614205, 20030735, 27450565].
ADRA1B is affected by (-)-epigallocatechin 3-gallate [PMID 22079256]; (R)-adrenaline [PMID 15306222, 20030735]; (R)-noradrenaline [PMID 20030735]; 17beta-estradiol [PMID 30165855]; 3-isobutyl-1-methyl-7H-xanthine [PMID 28628672]; Arsenic [PMID 25304211]; Bardoxolone methyl [PMID 28790194]; CGP 52608 [PMID 28238834]; N,N-diethyl-m-toluamide [PMID 27091632]; S-(1,2-dichlorovinyl)-L-cysteine [PMID 33725128, 35811015]; Verapamil [PMID 9570190]; Xylometazoline [PMID 20030735]; alfuzosin; all-trans-retinoic acid [PMID 23830798]; aristolochic acid A [PMID 33212167]; benzo[a]pyrene [PMID 25435355, 27901495]; bisphenol A [PMID 28628672]; calcitriol [PMID 16002434]; carmustine [PMID 15980968]; carvedilol [PMID 15306222]; cisplatin [PMID 22023808, 27392435]; dexamethasone [PMID 10229127, 28628672, 34464682]; doxazosin [PMID 1328250, 7746284, 8396931]; ethylparaben [PMID 37690743]; fipronil [PMID 27091632].
ADRA1B is affected by indometacin [PMID 28628672]; iron dichloride [PMID 35984750]; ketanserin [PMID 11937776]; lipopolysaccharide [PMID 35811015]; oxymetazoline [PMID 20030735]; paracetamol [PMID 26690555]; phentolamine [PMID 15306222]; phenylephrine [PMID 15306222, 16498073, 19376108]; potassium chromate [PMID 22079256]; prazosin; quinidine [PMID 9570190]; sarpogrelate [PMID 11937776]; sodium arsenite [PMID 34032870]; sunitinib [PMID 31533062]; taurine [PMID 16579726]; terazosin; terbutaline [PMID 10229127].
ADRA1B is in a complex with ADRA1D; RORA.